Reaction: L-alanine (MNXM1105732) + ThiI-S-sulfanylcysteine (MNXM683582) = ThiI-L-cysteine (MNXM683581) + L-cysteine (MNXM738068)
Mass and charge balanced.
Compounds:
- L-alanine (MNXM1105732; chebi:57972), C3H7NO2, charge 0, SMILES C[C@H]([NH3+])C(=O)[O-]
- ThiI-S-sulfanylcysteine (MNXM683582; seedM:cpd28256), C3H5NOS2*2, charge 0, SMILES [*][NH2+][C@@H](CS[S-])C([*])=O
- ThiI-L-cysteine (MNXM683581; seedM:cpd28255), C3H5NOS*2, charge 0, SMILES [*][NH2+][C@@H](C[S-])C([*])=O
- L-cysteine (MNXM738068; chebi:35235), C3H7NO2S, charge 0, SMILES [NH3+][C@@H](CS)C(=O)[O-]

The same reaction in each source database:
- ModelSEED: L-Cysteine + ThiI-L-cysteine = L-Alanine + ThiI-S-sulfanylcysteine

Names: RXN-9787.c; cysteine desulfurase
EC numbers: 2.8.1.7 (cysteine desulfurase)
Source identifiers: ModelSEED rxn25837
MetaNetX MNXR177585
